Organism: Serratia marcescens

Sub-pathway: pyruvate from D-glyceraldehyde 3-phosphate
Step 1 of 5: Glyceraldehyde-3-phosphate dehydrogenase, gene gap, UniProt P24166, EC 1.2.1.12
  D-glyceraldehyde 3-phosphate + phosphate + NAD(+) = (2R)-3-phospho-glyceroyl phosphate + NADH + H(+) [RHEA:10300]
  Location: Cytoplasm
  Function: Catalyzes the oxidative phosphorylation of glyceraldehyde 3-phosphate (G3P) to 1,3-bisphosphoglycerate (BPG) using the cofactor NAD. The first reaction step involves the formation of a hemiacetal intermediate between G3P and a cysteine residue, and this hemiacetal intermediate is then oxidized to a thioester, with concomitant reduction of NAD to NADH. The reduced NADH is then exchanged with the second NAD, and the thioester is attacked by a nucleophilic inorganic phosphate to produce BPG.
  Evidence for the pathway: curator inference

Pathway: glycolysis (carbohydrate degradation) in Serratia marcescens.
